# Olmesartan
KEGG drug group DG01544

[Class]
Cardiovascular agent
DG01925  Renin-angiotensin system inhibitor
DG01495  Angiotensin II receptor antagonist
DG03231  Antihypertensive
DG01495  Angiotensin II receptor antagonist
Transporter substrate
DG01665  ABCB1 substrate
DG02861  ABCC2 substrate
DG01913  ABCG2 substrate

[Members]
D05246  Olmesartan (USAN/INN)
D01204  Olmesartan medoxomil (JP19/USP)  <JP/US>
